Comt (MGI:MGI:88470)
Organism: Mus musculus
Type: Gene Ontology causal activity model

Annotated activities:
- Comt has catechol O-methyltransferase activity; occurs in cerebral cortex [mutant phenotype: PMID 19930170]
- Comt has catechol O-methyltransferase activity; occurs in duodenum [mutant phenotype: PMID 19930170]
- Comt has catechol O-methyltransferase activity; occurs in corpus striatum [mutant phenotype: PMID 19930170]
- Comt has catechol O-methyltransferase activity; occurs in liver [mutant phenotype: PMID 19930170]
- Comt has catechol O-methyltransferase activity [direct assay: PMID 20374420]
- Comt acts causally upstream of or within dopamine metabolic process [direct assay, mutant phenotype: PMID 19930170, PMID 23863468]
- Comt acts causally upstream of or within catechol-containing compound metabolic process (occurs in liver) [mutant phenotype: PMID 19930170]
- Comt acts causally upstream of or within catechol-containing compound metabolic process (occurs in duodenum) [mutant phenotype: PMID 19930170]
- Comt acts causally upstream of or within dopamine catabolic process [direct assay: PMID 9520487]
- Comt acts causally upstream of or within catechol-containing compound metabolic process (occurs in cerebral cortex) [mutant phenotype: PMID 19930170]
- Comt acts causally upstream of or within cellular response to phosphate starvation [direct assay: PMID 23863468]
- Comt acts causally upstream of or within catechol-containing compound metabolic process (occurs in corpus striatum) [mutant phenotype: PMID 19930170]
Other statements:
- Comt (located in mitochondrion) [high throughput direct assay: PMID 18614015]
- Comt (located in not plasma membrane (part of brain)) [direct assay: PMID 20374420]